MNXR118918: reaction in the MetaNetX namespace

Reaction: NADH (MNXM10) + 3-hydroxy-heptanoyl-CoA (MNXM1101959) + acetyl-CoA (MNXM1104266) + H(+) (MNXM1) + H2O2 (MNXM732620) = (3R)-hydroxynonanoyl-CoA (MNXM1101953) + CoA (MNXM727276) + O2 (MNXM735438) + NAD(+) (MNXM8) + H2O (WATER)
Mass and charge balanced.
Compounds:
- NADH (MNXM10; chebi:57945), C21H27N7O14P2, charge -2, SMILES NC(=O)C1=CN([C@@H]2O[C@H](COP(=O)([O-])OP(=O)([O-])OC[C@H]3O[C@@H](N4C=NC5=C4N=CN=C5N)[C@H](O)[C@@H]3O)[C@@H](O)[C@H]2O)C=CC1
- 3-hydroxy-heptanoyl-CoA (MNXM1101959; metacycM:CPD-15659), C28H44N7O18P3S, charge -4, SMILES CCCCC(O)CC(=O)SCCNC(=O)CCNC(=O)[C@H](O)C(C)(C)COP(=O)([O-])OP(=O)([O-])OC[C@H]1O[C@@H](N2C=NC3=C2N=CN=C3N)[C@H](O)[C@@H]1OP(=O)([O-])[O-]
- acetyl-CoA (MNXM1104266; chebi:57288), C23H34N7O17P3S, charge -4, SMILES CC(=O)SCCNC(=O)CCNC(=O)[C@H](O)C(C)(C)COP(=O)([O-])OP(=O)([O-])OC[C@H]1O[C@@H](N2C=NC3=C2N=CN=C3N)[C@H](O)[C@@H]1OP(=O)([O-])[O-]
- H(+) (MNXM1; mnx:PROTON), H, charge 1, SMILES [H+]
- H2O2 (MNXM732620; chebi:16240), H2O2, charge 0, SMILES [H]OO[H]
- (3R)-hydroxynonanoyl-CoA (MNXM1101953; metacycM:CPD-15658), C30H48N7O18P3S, charge -4, SMILES CCCCCC[C@@H](O)CC(=O)SCCNC(=O)CCNC(=O)[C@H](O)C(C)(C)COP(=O)([O-])OP(=O)([O-])OC[C@H]1O[C@@H](N2C=NC3=C2N=CN=C3N)[C@H](O)[C@@H]1OP(=O)([O-])[O-]
- CoA (MNXM727276; chebi:57287), C21H32N7O16P3S, charge -4, SMILES CC(C)(COP(=O)([O-])OP(=O)([O-])OC[C@H]1O[C@@H](N2C=NC3=C2N=CN=C3N)[C@H](O)[C@@H]1OP(=O)([O-])[O-])[C@@H](O)C(=O)NCCC(=O)NCCS
- O2 (MNXM735438; chebi:15379), O2, charge 0, SMILES O=O
- NAD(+) (MNXM8; chebi:57540), C21H26N7O14P2, charge -1, SMILES NC(=O)C1=CC=C[N+]([C@@H]2O[C@H](COP(=O)([O-])OP(=O)([O-])OC[C@H]3O[C@@H](N4C=NC5=C4N=CN=C5N)[C@H](O)[C@@H]3O)[C@@H](O)[C@H]2O)=C1
- H2O (WATER; mnx:WATER), H2O, charge 0, SMILES [H]O[H]

The same reaction in each source database:
- MetaCyc RXN-14780: (3R)-hydroxynonanoyl-CoA + coenzyme A + NAD+ + H2O + dioxygen => 3-hydroxy-heptanoyl-CoA + acetyl-CoA + NADH + hydrogen peroxide + H+
- ModelSEED rxn43644: H2O + NAD + O2 + CoA + (3R)-hydroxy-nonanoyl-CoA = NADH + Acetyl-CoA + H2O2 + H+ + 3-hydroxy-heptanoyl-CoA
